DTTP biosynthesis in Vibrio cholerae serotype O1 (strain ATCC 39315 / El Tor Inaba N16961)

Class: Pyrimidine metabolism

Member: Thymidylate synthase, gene thyA (VC_0675), UniProt O66108, EC 2.1.1.45
  dUMP + (6R)-5,10-methylene-5,6,7,8-tetrahydrofolate = 7,8-dihydrofolate + dTMP [RHEA:12104]
  Location: Cytoplasm
  Evidence for the pathway: by sequence model
